Drug: Imipramine pamoate (USP)
KEGG drug D08071
Also called: Imipramine embonate; Tofranil-pm (TN)

[Properties]
  Formula: (C19H24N2)2. C23H16O6
  Exact mass: 948.4826
  Mol weight: 949.18

[Efficacy]
  Antidepressant, Serotonin-noradrenaline reuptake inhibitor (SNRI)

[Diseases]
  Depression

[Targets]
  SLC6A4 (HTT)
  SLC6A2 (NAT1)

[Pathways of the targets]
  Synaptic vesicle cycle (hsa04721)
  Serotonergic synapse (hsa04726)

[Metabolism]
  Enzyme: CYP2D6; CYP1A2, CYP3A4, CYP2C19

[Class]
  Neuropsychiatric agent
  DG01730  Non-selective monoamine reuptake inhibitor
  DG01728  Tricyclic antidepressant
  Metabolizing enzyme substrate
  DG01892  CYP1A2 substrate
  DG01639  CYP2C19 substrate
  DG01644  CYP2D6 substrate
  DG01633  CYP3A/CYP3A4 substrate
  DG02913  CYP3A4 substrate

[Classification]
  Anatomical Therapeutic Chemical (ATC) classification > N NERVOUS SYSTEM > N06 PSYCHOANALEPTICS > N06A ANTIDEPRESSANTS > N06AA Non-selective monoamine reuptake inhibitors > N06AA02 Imipramine
  USP drug classification > Antidepressants > Tricyclics > Imipramine
  Drug groups > Neuropsychiatric agent > DG01730  Non-selective monoamine reuptake inhibitor > DG00928  Imipramine
  Drug groups > Neuropsychiatric agent > DG01728  Tricyclic antidepressant > DG00928  Imipramine
  Drug groups > Metabolizing enzyme substrate > DG01892  CYP1A2 substrate > DG00928  Imipramine
  Drug groups > Metabolizing enzyme substrate > DG01639  CYP2C19 substrate > DG00928  Imipramine
  Drug groups > Metabolizing enzyme substrate > DG01644  CYP2D6 substrate > DG00928  Imipramine
  Drug groups > Metabolizing enzyme substrate > DG01633  CYP3A/CYP3A4 substrate > DG02913  CYP3A4 substrate > DG00928  Imipramine
  Target-based classification of drugs > Transporters > Solute carrier family > SLC6 > SLC6A2 (NAT1)
  Target-based classification of drugs > Transporters > Solute carrier family > SLC6 > SLC6A4 (HTT)
  Drug metabolizing enzymes and transporters [br08309.html] > Drug metabolizing enzymes

[Comment]
  Active form of prodrug: Desipramine
  ATC code: N06AA02
  Chemical structure group: DG00928
  Product (DG00928): D00815<JP/US> D08071<US>

[Cross-references]
  CAS: 10075-24-8
  PubChem: 96024762
  LigandBox: D08071
  J-GLOBAL: J245.438F
